Regulated entity: 26S Proteasome
Type: complex
Organism: Homo sapiens
Identifier: SIGNOR-C307
Members: PSMD11, PSMD12, PSMD14, PSMA7, PSMD3, PSMC3, PSMB1, PSMA1, PSMA2, PSMA3, PSMA4, PSMA5, PSMB4, PSMB6, PSMB5, PSMC2, PSMC4, PSMD8, PSMB3, PSMB2, PSMD7, PSMD4, SEM1, PSMA6, PSMC1, PSMC5, PSMC6, PSMD2, PSMD6, ADRM1, PSMB7, PSMD1, PSMD13

Curated causal relations that act on it:
- COP9 signalosome variant 1 (complex: COPS2, GPS1, COPS6, COPS5, COPS8, COPS4, COPS7A, COPS3) up-regulates the activity of 26S Proteasome (complex) by binding.
  Evidence (PMID 26497135; Homo sapiens): The COP9 signalosome (CSN) and the proteasomal LID are conserved macromolecular complexes composed of at least eight subunits with molecular weights of approximately 350 kDa. CSN and LID are part of the ubiquitin–proteasome pathway and cleave isopeptide linkages of lysine side chains on target proteins. CSN cleaves the isopeptide bond of ubiquitin-like protein Nedd8 from cullins, whereas the LID cleaves ubiquitin from target proteins sentenced for degradation. The evolutionary conserved ubiquitin proteasome pathway (UPP) mediates degradation of intracellular proteins in all eukaryotes. This essential process requires three protein complexes: E3 ubiquitin ligases as e.g., cullin-RING ligases (CRLs), CSN and the 26S proteasome.
- COP9 signalosome variant 2 (complex: COPS2, GPS1, COPS6, COPS5, COPS8, COPS4, COPS7B, COPS3) up-regulates the activity of 26S Proteasome (complex) by binding.
  Evidence (PMID 26497135; Homo sapiens): The COP9 signalosome (CSN) and the proteasomal LID are conserved macromolecular complexes composed of at least eight subunits with molecular weights of approximately 350 kDa. CSN and LID are part of the ubiquitin–proteasome pathway and cleave isopeptide linkages of lysine side chains on target proteins. CSN cleaves the isopeptide bond of ubiquitin-like protein Nedd8 from cullins, whereas the LID cleaves ubiquitin from target proteins sentenced for degradation. The evolutionary conserved ubiquitin proteasome pathway (UPP) mediates degradation of intracellular proteins in all eukaryotes. This essential process requires three protein complexes: E3 ubiquitin ligases as e.g., cullin-RING ligases (CRLs), CSN and the 26S proteasome.
- PAC1-PAC2 proteasomal chaperone complex (complex: PSMG1, PSMG2) stabilizes 26S Proteasome (complex) by binding.
  Evidence (PMID 18786393; Homo sapiens): The 26S proteasome mediates ubiquitin-dependent proteolysis in eukaryotic cells. A number of studies including very recent ones have revealed that assembly of its 20S catalytic core particle is an ordered process that involves several conserved proteasome assembly chaperones (PACs). Two heterodimeric chaperones, PAC1-PAC2 and PAC3-PAC4, promote the assembly of rings composed of seven alpha subunits. Subsequently, beta subunits join to form half-proteasome precursor complexes containing all but one of the 14 subunits.
- PAC3-PAC4 proteasomal chaperone complex (complex: PSMG4, PSMG3) stabilizes 26S Proteasome (complex) by binding.
  Evidence (PMID 18786393; Homo sapiens): The 26S proteasome mediates ubiquitin-dependent proteolysis in eukaryotic cells. A number of studies including very recent ones have revealed that assembly of its 20S catalytic core particle is an ordered process that involves several conserved proteasome assembly chaperones (PACs). Two heterodimeric chaperones, PAC1-PAC2 and PAC3-PAC4, promote the assembly of rings composed of seven alpha subunits. Subsequently, beta subunits join to form half-proteasome precursor complexes containing all but one of the 14 subunits.
- PSME1 (Proteasome activator complex subunit 1) up-regulates the activity of 26S Proteasome (complex) by binding.
  Evidence (PMID 35932807): While PA28alpha beta is responsible for promoting peptidase activity of proteasome to facilitate MHC-I antigen processing, but unable to promote protein degradation, PA28gamma is well-known to not only promote peptidase activity but also proteolytic activity of proteasome.
- PSME2 (Proteasome activator complex subunit 2) up-regulates the activity of 26S Proteasome (complex) by binding.
  Evidence (PMID 35932807): While PA28alpha beta is responsible for promoting peptidase activity of proteasome to facilitate MHC-I antigen processing, but unable to promote protein degradation, PA28gamma is well-known to not only promote peptidase activity but also proteolytic activity of proteasome.
- PSME3 (Proteasome activator complex subunit 3) up-regulates the activity of 26S Proteasome (complex) by binding.
  Evidence (PMID 35932807): While PA28alpha beta is responsible for promoting peptidase activity of proteasome to facilitate MHC-I antigen processing, but unable to promote protein degradation, PA28gamma is well-known to not only promote peptidase activity but also proteolytic activity of proteasome.
- Ubiquitinated-Viral_Protein (complex: Viral protein, Ubiquitin) up-regulates the activity of 26S Proteasome (complex) by binding.
  Evidence (PMID 15571818; Homo sapiens): The proteasome system is the central proteolytic system of the eukaryotic cell [1] and plays an important role in the generation of MHC-class I peptides. The enzyme complex responsible for the selectivity of intracellular protein degradation is the 26S proteasome that degrades poly-ubiquitinated substrates.
- PSMF1 (Proteasome inhibitor PI31 subunit) down-regulates the activity of 26S Proteasome (complex) by binding.
  Evidence (PMID 23622245; Homo sapiens, HEK-293 cell): We identify the ADP-ribosyltransferase tankyrase (TNKS) and the 19S assembly chaperones dp27 and dS5b as direct binding partners of the proteasome regulator PI31. TNKS-mediated ADP-ribosylation of PI31 drastically reduces its affinity for 20S proteasome alpha subunits to relieve 20S repression by PI31.
- UBE3A (Ubiquitin-protein ligase E3A) down-regulates the activity of 26S Proteasome (complex) by ubiquitination.
  Evidence (PMID 28559284; Homo sapiens, HEK-293 cell): Through quantitative proteomics and reporter assays, we found that the UBE3AT485A protein ubiquitinates multiple proteasome subunits, reduces proteasome subunit abundance and activity, stabilizes nuclear β-catenin, and stimulates canonical Wnt signaling more effectively than wild-type UBE3A
- ADRM1 (Proteasomal ubiquitin receptor ADRM1) is a component of 26S Proteasome (complex).
  Evidence (PMID 29636472; Homo sapiens, HEK-293 cell): Here, we report near-atomic resolution cryo-EM structures of the activated human proteasome The proteasome is composed of a 28-subunit barrel-shaped core particle (CP) and two 19- subunit regulatory particles (RP)5–8 capped at both sides of the CP Human proteasomes were purified through affinity chromatography on a large scale from a stable HEK293 cell line
- PSMA1 (Proteasome subunit alpha type-1) is a component of 26S Proteasome (complex).
  Evidence (PMID 29636472; Homo sapiens, HEK-293 cell): Here, we report near-atomic resolution cryo-EM structures of the activated human proteasome The proteasome is composed of a 28-subunit barrel-shaped core particle (CP) and two 19- subunit regulatory particles (RP)5–8 capped at both sides of the CP Human proteasomes were purified through affinity chromatography on a large scale from a stable HEK293 cell line
- PSMA2 (Proteasome subunit alpha type-2) is a component of 26S Proteasome (complex).
  Evidence (PMID 29636472; Homo sapiens, HEK-293 cell): Here, we report near-atomic resolution cryo-EM structures of the activated human proteasome The proteasome is composed of a 28-subunit barrel-shaped core particle (CP) and two 19- subunit regulatory particles (RP)5–8 capped at both sides of the CP Human proteasomes were purified through affinity chromatography on a large scale from a stable HEK293 cell line
- PSMA3 (Proteasome subunit alpha type-3) is a component of 26S Proteasome (complex).
  Evidence (PMID 29636472; Homo sapiens, HEK-293 cell): Here, we report near-atomic resolution cryo-EM structures of the activated human proteasome The proteasome is composed of a 28-subunit barrel-shaped core particle (CP) and two 19- subunit regulatory particles (RP)5–8 capped at both sides of the CP Human proteasomes were purified through affinity chromatography on a large scale from a stable HEK293 cell line
- PSMA4 (Proteasome subunit alpha type-4) is a component of 26S Proteasome (complex).
  Evidence (PMID 29636472; Homo sapiens, HEK-293 cell): Here, we report near-atomic resolution cryo-EM structures of the activated human proteasome The proteasome is composed of a 28-subunit barrel-shaped core particle (CP) and two 19- subunit regulatory particles (RP)5–8 capped at both sides of the CP Human proteasomes were purified through affinity chromatography on a large scale from a stable HEK293 cell line
- PSMA5 (Proteasome subunit alpha type-5) is a component of 26S Proteasome (complex).
  Evidence (PMID 29636472; Homo sapiens, HEK-293 cell): Here, we report near-atomic resolution cryo-EM structures of the activated human proteasome The proteasome is composed of a 28-subunit barrel-shaped core particle (CP) and two 19- subunit regulatory particles (RP)5–8 capped at both sides of the CP Human proteasomes were purified through affinity chromatography on a large scale from a stable HEK293 cell line
- PSMA6 (Proteasome subunit alpha type-6) is a component of 26S Proteasome (complex).
  Evidence (PMID 29636472; Homo sapiens): Here, we report near-atomic resolution cryo-EM structures of the activated human proteasome The proteasome is composed of a 28-subunit barrel-shaped core particle (CP) and two 19- subunit regulatory particles (RP)5–8 capped at both sides of the CP Human proteasomes were purified through affinity chromatography on a large scale from a stable HEK293 cell line
- PSMA7 (Proteasome subunit alpha type-7) is a component of 26S Proteasome (complex).
  Evidence (PMID 29636472; Homo sapiens, HEK-293 cell): Here, we report near-atomic resolution cryo-EM structures of the activated human proteasome The proteasome is composed of a 28-subunit barrel-shaped core particle (CP) and two 19- subunit regulatory particles (RP)5–8 capped at both sides of the CP Human proteasomes were purified through affinity chromatography on a large scale from a stable HEK293 cell line
- PSMB1 (Proteasome subunit beta type-1) is a component of 26S Proteasome (complex).
  Evidence (PMID 29636472; Homo sapiens, HEK-293 cell): Here, we report near-atomic resolution cryo-EM structures of the activated human proteasome The proteasome is composed of a 28-subunit barrel-shaped core particle (CP) and two 19- subunit regulatory particles (RP)5–8 capped at both sides of the CP Human proteasomes were purified through affinity chromatography on a large scale from a stable HEK293 cell line
- PSMB2 (Proteasome subunit beta type-2) is a component of 26S Proteasome (complex).
  Evidence (PMID 29636472; Homo sapiens, HEK-293 cell): Here, we report near-atomic resolution cryo-EM structures of the activated human proteasome The proteasome is composed of a 28-subunit barrel-shaped core particle (CP) and two 19- subunit regulatory particles (RP)5–8 capped at both sides of the CP Human proteasomes were purified through affinity chromatography on a large scale from a stable HEK293 cell line
- PSMB3 (Proteasome subunit beta type-3) is a component of 26S Proteasome (complex).
  Evidence (PMID 29636472; Homo sapiens, HEK-293 cell): Here, we report near-atomic resolution cryo-EM structures of the activated human proteasome The proteasome is composed of a 28-subunit barrel-shaped core particle (CP) and two 19- subunit regulatory particles (RP)5–8 capped at both sides of the CP Human proteasomes were purified through affinity chromatography on a large scale from a stable HEK293 cell line
- PSMB4 (Proteasome subunit beta type-4) is a component of 26S Proteasome (complex).
  Evidence (PMID 29636472; Homo sapiens): Here, we report near-atomic resolution cryo-EM structures of the activated human proteasome The proteasome is composed of a 28-subunit barrel-shaped core particle (CP) and two 19- subunit regulatory particles (RP)5–8 capped at both sides of the CP Human proteasomes were purified through affinity chromatography on a large scale from a stable HEK293 cell line
- PSMB5 (Proteasome subunit beta type-5) is a component of 26S Proteasome (complex).
  Evidence (PMID 29636472; Homo sapiens): Here, we report near-atomic resolution cryo-EM structures of the activated human proteasome The proteasome is composed of a 28-subunit barrel-shaped core particle (CP) and two 19- subunit regulatory particles (RP)5–8 capped at both sides of the CP Human proteasomes were purified through affinity chromatography on a large scale from a stable HEK293 cell line
- PSMB6 (Proteasome subunit beta type-6) is a component of 26S Proteasome (complex).
  Evidence (PMID 29636472; Homo sapiens): Here, we report near-atomic resolution cryo-EM structures of the activated human proteasome The proteasome is composed of a 28-subunit barrel-shaped core particle (CP) and two 19- subunit regulatory particles (RP)5–8 capped at both sides of the CP Human proteasomes were purified through affinity chromatography on a large scale from a stable HEK293 cell line
- PSMB7 (Proteasome subunit beta type-7) is a component of 26S Proteasome (complex).
  Evidence (PMID 29636472; Homo sapiens, HEK-293 cell): Here, we report near-atomic resolution cryo-EM structures of the activated human proteasome The proteasome is composed of a 28-subunit barrel-shaped core particle (CP) and two 19- subunit regulatory particles (RP)5–8 capped at both sides of the CP Human proteasomes were purified through affinity chromatography on a large scale from a stable HEK293 cell line
- PSMC1 (26S proteasome regulatory subunit 4) is a component of 26S Proteasome (complex).
  Evidence (PMID 29636472; Homo sapiens, HEK-293 cell): Here, we report near-atomic resolution cryo-EM structures of the activated human proteasome The proteasome is composed of a 28-subunit barrel-shaped core particle (CP) and two 19- subunit regulatory particles (RP)5–8 capped at both sides of the CP Human proteasomes were purified through affinity chromatography on a large scale from a stable HEK293 cell line
- PSMC2 (26S proteasome regulatory subunit 7) is a component of 26S Proteasome (complex).
  Evidence (PMID 29636472; Homo sapiens, HEK-293 cell): Here, we report near-atomic resolution cryo-EM structures of the activated human proteasome The proteasome is composed of a 28-subunit barrel-shaped core particle (CP) and two 19- subunit regulatory particles (RP)5–8 capped at both sides of the CP Human proteasomes were purified through affinity chromatography on a large scale from a stable HEK293 cell line
- PSMC3 (26S proteasome regulatory subunit 6A) is a component of 26S Proteasome (complex).
  Evidence (PMID 29636472; Homo sapiens, HEK-293 cell): Here, we report near-atomic resolution cryo-EM structures of the activated human proteasome The proteasome is composed of a 28-subunit barrel-shaped core particle (CP) and two 19- subunit regulatory particles (RP)5–8 capped at both sides of the CP Human proteasomes were purified through affinity chromatography on a large scale from a stable HEK293 cell line
- PSMC4 (26S proteasome regulatory subunit 6B) is a component of 26S Proteasome (complex).
  Evidence (PMID 29636472; Homo sapiens, HEK-293 cell): Here, we report near-atomic resolution cryo-EM structures of the activated human proteasome The proteasome is composed of a 28-subunit barrel-shaped core particle (CP) and two 19- subunit regulatory particles (RP)5–8 capped at both sides of the CP Human proteasomes were purified through affinity chromatography on a large scale from a stable HEK293 cell line
- PSMC5 (26S proteasome regulatory subunit 8) is a component of 26S Proteasome (complex).
  Evidence (PMID 29636472; Homo sapiens, HEK-293 cell): Here, we report near-atomic resolution cryo-EM structures of the activated human proteasome The proteasome is composed of a 28-subunit barrel-shaped core particle (CP) and two 19- subunit regulatory particles (RP)5–8 capped at both sides of the CP Human proteasomes were purified through affinity chromatography on a large scale from a stable HEK293 cell line
- PSMC6 (26S proteasome regulatory subunit 10B) is a component of 26S Proteasome (complex).
  Evidence (PMID 29636472; Homo sapiens, HEK-293 cell): Here, we report near-atomic resolution cryo-EM structures of the activated human proteasome The proteasome is composed of a 28-subunit barrel-shaped core particle (CP) and two 19- subunit regulatory particles (RP)5–8 capped at both sides of the CP Human proteasomes were purified through affinity chromatography on a large scale from a stable HEK293 cell line
- PSMD1 (26S proteasome non-ATPase regulatory subunit 1) is a component of 26S Proteasome (complex).
  Evidence (PMID 29636472; Homo sapiens, HEK-293 cell): Here, we report near-atomic resolution cryo-EM structures of the activated human proteasome The proteasome is composed of a 28-subunit barrel-shaped core particle (CP) and two 19- subunit regulatory particles (RP)5–8 capped at both sides of the CP Human proteasomes were purified through affinity chromatography on a large scale from a stable HEK293 cell line
- PSMD11 (26S proteasome non-ATPase regulatory subunit 11) is a component of 26S Proteasome (complex).
  Evidence (PMID 29636472; Homo sapiens, HEK-293 cell): Here, we report near-atomic resolution cryo-EM structures of the activated human proteasome The proteasome is composed of a 28-subunit barrel-shaped core particle (CP) and two 19- subunit regulatory particles (RP)5–8 capped at both sides of the CP Human proteasomes were purified through affinity chromatography on a large scale from a stable HEK293 cell line
- PSMD12 (26S proteasome non-ATPase regulatory subunit 12) is a component of 26S Proteasome (complex).
  Evidence (PMID 29636472; Homo sapiens, HEK-293 cell): Here, we report near-atomic resolution cryo-EM structures of the activated human proteasome The proteasome is composed of a 28-subunit barrel-shaped core particle (CP) and two 19- subunit regulatory particles (RP)5–8 capped at both sides of the CP Human proteasomes were purified through affinity chromatography on a large scale from a stable HEK293 cell line
- PSMD13 (26S proteasome non-ATPase regulatory subunit 13) is a component of 26S Proteasome (complex).
  Evidence (PMID 29636472; Homo sapiens, HEK-293 cell): Here, we report near-atomic resolution cryo-EM structures of the activated human proteasome The proteasome is composed of a 28-subunit barrel-shaped core particle (CP) and two 19- subunit regulatory particles (RP)5–8 capped at both sides of the CP Human proteasomes were purified through affinity chromatography on a large scale from a stable HEK293 cell line
- PSMD14 (Ubiquitin C-terminal hydrolase PSMD14) is a component of 26S Proteasome (complex).
  Evidence (PMID 29636472; Homo sapiens, HEK-293 cell): Here, we report near-atomic resolution cryo-EM structures of the activated human proteasome The proteasome is composed of a 28-subunit barrel-shaped core particle (CP) and two 19- subunit regulatory particles (RP)5–8 capped at both sides of the CP Human proteasomes were purified through affinity chromatography on a large scale from a stable HEK293 cell line
- PSMD2 (26S proteasome non-ATPase regulatory subunit 2) is a component of 26S Proteasome (complex).
  Evidence (PMID 29636472; Homo sapiens): Here, we report near-atomic resolution cryo-EM structures of the activated human proteasome The proteasome is composed of a 28-subunit barrel-shaped core particle (CP) and two 19- subunit regulatory particles (RP)5–8 capped at both sides of the CP Human proteasomes were purified through affinity chromatography on a large scale from a stable HEK293 cell line
- PSMD3 (26S proteasome non-ATPase regulatory subunit 3) is a component of 26S Proteasome (complex).
  Evidence (PMID 29636472; Homo sapiens, HEK-293 cell): Here, we report near-atomic resolution cryo-EM structures of the activated human proteasome The proteasome is composed of a 28-subunit barrel-shaped core particle (CP) and two 19- subunit regulatory particles (RP)5–8 capped at both sides of the CP Human proteasomes were purified through affinity chromatography on a large scale from a stable HEK293 cell line
- PSMD4 (26S proteasome non-ATPase regulatory subunit 4) is a component of 26S Proteasome (complex).
  Evidence (PMID 29636472; Homo sapiens): Here, we report near-atomic resolution cryo-EM structures of the activated human proteasome The proteasome is composed of a 28-subunit barrel-shaped core particle (CP) and two 19- subunit regulatory particles (RP)5–8 capped at both sides of the CP Human proteasomes were purified through affinity chromatography on a large scale from a stable HEK293 cell line
- PSMD6 (26S proteasome non-ATPase regulatory subunit 6) is a component of 26S Proteasome (complex).
  Evidence (PMID 29636472; Homo sapiens, HEK-293 cell): Here, we report near-atomic resolution cryo-EM structures of the activated human proteasome The proteasome is composed of a 28-subunit barrel-shaped core particle (CP) and two 19- subunit regulatory particles (RP)5–8 capped at both sides of the CP Human proteasomes were purified through affinity chromatography on a large scale from a stable HEK293 cell line
- PSMD7 (26S proteasome non-ATPase regulatory subunit 7) is a component of 26S Proteasome (complex).
  Evidence (PMID 29636472; Homo sapiens, HEK-293 cell): Here, we report near-atomic resolution cryo-EM structures of the activated human proteasome The proteasome is composed of a 28-subunit barrel-shaped core particle (CP) and two 19- subunit regulatory particles (RP)5–8 capped at both sides of the CP Human proteasomes were purified through affinity chromatography on a large scale from a stable HEK293 cell line
- PSMD8 (26S proteasome non-ATPase regulatory subunit 8) is a component of 26S Proteasome (complex).
  Evidence (PMID 29636472; Homo sapiens, HEK-293 cell): Here, we report near-atomic resolution cryo-EM structures of the activated human proteasome The proteasome is composed of a 28-subunit barrel-shaped core particle (CP) and two 19- subunit regulatory particles (RP)5–8 capped at both sides of the CP Human proteasomes were purified through affinity chromatography on a large scale from a stable HEK293 cell line
- SEM1 (26S proteasome complex subunit SEM1) is a component of 26S Proteasome (complex).
  Evidence (PMID 29636472; Homo sapiens, HEK-293 cell): Here, we report near-atomic resolution cryo-EM structures of the activated human proteasome The proteasome is composed of a 28-subunit barrel-shaped core particle (CP) and two 19- subunit regulatory particles (RP)5–8 capped at both sides of the CP Human proteasomes were purified through affinity chromatography on a large scale from a stable HEK293 cell line